# G protein beta-gamma dimer (GNB1, GNG2)

Organism: Homo sapiens
Source: CORUM
Cell line: HEK 293T cells
Purification: affinity chromatography technology
Reference: PMID 19376773

Subunits (2):
- GNB1 (G protein subunit beta 1): Guanine nucleotide-binding protein G(I)/G(S)/G(T) subunit beta-1
- GNG2 (G protein subunit gamma 2): Guanine nucleotide-binding protein G(I)/G(S)/G(O) subunit gamma-2

Synonyms: GNB1-GNG2 complex
Functions: signal transduction; regulation of G protein-coupled receptor signaling pathway
